Relations of Homo sapiens ARID4A in Comparative Toxicogenomics Database, through Pathway Commons

ARID4A is affected by 14-Deoxy-11,12-didehydroandrographolide [PMID 22101062]; FR900359 [PMID 37730182]; Mercury [PMID 23920476]; Resveratrol [PMID 12569576, 15280659, 23557933]; benzo[a]pyrene [PMID 27901495]; caffeine [PMID 35688186]; clorgyline [PMID 19691856]; crocidolite asbestos [PMID 29523930]; cyclosporin A [PMID 25562108]; deguelin [PMID 33512557]; dicrotophos [PMID 28302478]; doxorubicin [PMID 29803840]; ethyl methanesulfonate [PMID 23649840]; formaldehyde [PMID 20655997]; irinotecan [PMID 15956246]; methyl methanesulfonate [PMID 23649840]; methylmercury compound [PMID 23920476]; naphthoquinone [PMID 23811387]; paracetamol [PMID 22230336, 33387578]; perfluorooctane-1-sulfonic acid [PMID 27153767]; picoxystrobin [PMID 33512557]; quercetin [PMID 35688186]; rotenone [PMID 33512557]; sodium arsenite [PMID 17879257]; sunitinib [PMID 31533062].
ARID4A is affected by testosterone [PMID 33359661]; thifluzamide [PMID 33512557]; toluene [PMID 28245982]; valproic acid [PMID 23179753, 28001369, 29154799].